Caption: Model of Hedgehog signaling in vertebrates.A. Ptch inhibits Smo in the absence of Hh. SMO is unable to activate Gli transcription factors as Sufu binds Gli and prevents the transcription of Hh target genes. Hh ligand is bound by Hip on the membrane surface.B. Binding of the Hh ligand inhibits Ptch, and relieves the inhibition of Smo by Ptch. Smo localizes to the membrane and is now able to activate Gli transcription factors. Hh target genes are transcribed.
Paper: Novel Hedgehog pathway targets against Basal Cell Carcinoma. Jean Y. Tang, et al. Toxicol Appl Pharmacol. ;224(3):257-264. PMC2719777, F1
Pathway figure: Model of Hedgehog signaling in vertebrates.A
